Riboflavin biosynthesis in Geotalea daltonii (strain DSM 22248 / JCM 15807 / FRC-32) (Geobacter daltonii)

Class: Cofactor biosynthesis

Sub-pathway: riboflavin from 2-hydroxy-3-oxobutyl phosphate and 5-amino-6-(D-ribitylamino)uracil
Step 1 of 2: 6,7-dimethyl-8-ribityllumazine synthase, gene ribH (Geob_2678), UniProt B9M1E6, EC 2.5.1.78
  (2S)-2-hydroxy-3-oxobutyl phosphate + 5-amino-6-(D-ribitylamino)uracil = 6,7-dimethyl-8-(1-D-ribityl)lumazine + phosphate + 2 H2O + H(+) [RHEA:26152]
  Evidence for the pathway: by sequence model
